Reaction: L-methionine + L-glutamate = Glutamyl-Methionine + H2O
Mass and charge balanced.
Compounds:
- L-methionine (MNXM738804; chebi:57844), C5H11NO2S, charge 0, SMILES CSCC[C@H]([NH3+])C(=O)[O-]
- L-glutamate (MNXM741173; chebi:29985), C5H8NO4, charge -1, SMILES [NH3+][C@@H](CCC(=O)[O-])C(=O)[O-]
- Glutamyl-Methionine (MNXM744718; biggM:glumet), C10H17N2O5S, charge -1, SMILES CCCSC(NC(=O)[C@H](N)CCC(=O)[O-])C(=O)O
- H2O (WATER; mnx:WATER), H2O, charge 0, SMILES [H]O[H]

The same reaction in each source database:
- BiGG: L-Glutamate + L-Methionine = H2O H2O + Glutamyl-Methionine
- VMH: Water + Glutamyl-Methionine => L-glutamate + L-methionine

Names: Metabolism (Formation/Degradation) of GluMet

Source identifiers: BiGG GLUMETr, VMH GLUMETr
MetaNetX MNXR157827
